Possible Homo sapiens genes, matched automatically to the figure's text: XK, NLRP1, RPSA, LRP1, PTPRA, MVP, MTMR11, LUC7L3, CRP, CSRP1, PPIAP10, GLIS3, ITGA5, ITGB1, FURIN, ERVW-1, ERVK-20, ERVK-18, ERVK-32

Caption: Nac plays a role in purine metabolism and a larger role in nitrogen metabolism than previously known. Nac also regulates Lrp through gcvB.Cra regulates tnaCAB, which is also subject to Crp regulation.MntR plays a regulatory role for four genes that are heavily regulated by ArcA/Fnr/Fur/PdhR and are utilized during anaerobic conditions.
Paper: Minimal metabolic pathway structure is consistent with associated biomolecular interactions. Aarash Bordbar, et al. Mol Syst Biol. 2014 Jul;10(7):737-737. PMC4299494, F6
Pathway figure: Minimal metabolic pathway structure is consistent with associated biomolecular interactions
